UDP-N-acetyl-alpha-D-glucosamine biosynthesis in Francisella tularensis subsp. holarctica (strain LVS)

Class: Nucleotide-sugar biosynthesis

Sub-pathway: N-acetyl-alpha-D-glucosamine 1-phosphate from alpha-D-glucosamine 6-phosphate (route II)
Step 2 of 2: Bifunctional protein GlmU, gene glmU (FTL_0453), UniProt Q2A4X7, EC 2.7.7.23, 2.3.1.157
  alpha-D-glucosamine 1-phosphate + acetyl-CoA = N-acetyl-alpha-D-glucosamine 1-phosphate + CoA + H(+) [RHEA:13725]
  N-acetyl-alpha-D-glucosamine 1-phosphate + UTP + H(+) = UDP-N-acetyl-alpha-D-glucosamine + diphosphate [RHEA:13509]
  Cofactors: Mg(2+)
  Location: Cytoplasm
  Function: Catalyzes the last two sequential reactions in the de novo biosynthetic pathway for UDP-N-acetylglucosamine (UDP-GlcNAc). The C-terminal domain catalyzes the transfer of acetyl group from acetyl coenzyme A to glucosamine-1-phosphate (GlcN-1-P) to produce N-acetylglucosamine-1-phosphate (GlcNAc-1-P), which is converted into UDP-GlcNAc by the transfer of uridine 5-monophosphate (from uridine 5-triphosphate), a reaction catalyzed by the N-terminal domain.
  Evidence for the pathway: by sequence model

Sub-pathway: UDP-N-acetyl-alpha-D-glucosamine from N-acetyl-alpha-D-glucosamine 1-phosphate
Step 1 of 1: Bifunctional protein GlmU, gene glmU (FTL_0453), UniProt Q2A4X7, EC 2.7.7.23, 2.3.1.157
  alpha-D-glucosamine 1-phosphate + acetyl-CoA = N-acetyl-alpha-D-glucosamine 1-phosphate + CoA + H(+) [RHEA:13725]
  N-acetyl-alpha-D-glucosamine 1-phosphate + UTP + H(+) = UDP-N-acetyl-alpha-D-glucosamine + diphosphate [RHEA:13509]
  Cofactors: Mg(2+)
  Location: Cytoplasm
  Evidence for the pathway: by sequence model
